Left side:
- malonate [malonate(2−)] (outside): CHEBI:15792; formula C3H2O4, charge -2; SMILES O=C([O-])CC(=O)[O-]
- phosphate [hydrogenphosphate] (inside): CHEBI:43474; formula HO4P, charge -2; SMILES O=P([O-])([O-])O
- H(+) [hydron] (inside): CHEBI:15378; formula H, charge 1; SMILES [H+]
Right side:
- malonate [malonate(2−)] (inside): CHEBI:15792; formula C3H2O4, charge -2; SMILES O=C([O-])CC(=O)[O-]
- phosphate [hydrogenphosphate] (outside): CHEBI:43474; formula HO4P, charge -2; SMILES O=P([O-])([O-])O
- H(+) [hydron] (outside): CHEBI:15378; formula H, charge 1; SMILES [H+]
Reaction SMILES (left to right): O=C([O-])CC(=O)[O-].O=P([O-])([O-])O.[H+]>>O=C([O-])CC(=O)[O-].O=P([O-])([O-])O.[H+]
Status: approved, transport across a membrane, chemically balanced.

Enzymes curated in Swiss-Prot (9 proteins, 9 organisms):
- Homo sapiens (Human): UCP2, Dicarboxylate carrier SLC25A8 (P55851; experimental; PMID:24395786)
- Bos taurus (Bovine): UCP2, Dicarboxylate carrier UCP2 (Q3SZI5; by similarity)
- Canis lupus familiaris (Dog) (Canis familiaris): UCP2, Dicarboxylate carrier UCP2 (Q9N2J1; by similarity)
- Cyprinus carpio (Common carp): ucp2, Dicarboxylate carrier UCP2 (Q9W725; by similarity)
- Danio rerio (Zebrafish) (Brachydanio rerio): ucp2, Dicarboxylate carrier UCP2 (Q9W720; by similarity)
- Mus musculus (Mouse): Ucp2, Dicarboxylate carrier UCP2 (P70406; by similarity)
- Pongo abelii (Sumatran orangutan) (Pongo pygmaeus abelii): UCP2, Dicarboxylate carrier UCP2 (Q5R5A8; by similarity)
- Rattus norvegicus (Rat): Ucp2, Dicarboxylate carrier UCP2 (P56500; by similarity)
- Sus scrofa (Pig): UCP2, Dicarboxylate carrier UCP2 (O97562; by similarity)

Literature: PMID:24395786

These participants make up RHEA:73387: malonate(out) + phosphate(in) + H(+)(in) = malonate(in) + phosphate(out) + H(+)(out)
